MNXR111858: 2-phenyl-1,3-propanediol monocarbamate:NAD+ oxidoreductase

Reaction: NADH + H(+) + 3-Carbamoyl-2-phenylpropionaldehyde = 2-Phenyl-1,3-propanediol monocarbamate + NAD(+)
Mass and charge balanced.
Compounds:
- NADH (MNXM10; chebi:57945), C21H27N7O14P2, charge -2, SMILES NC(=O)C1=CN([C@@H]2O[C@H](COP(=O)([O-])OP(=O)([O-])OC[C@H]3O[C@@H](N4C=NC5=C4N=CN=C5N)[C@H](O)[C@@H]3O)[C@@H](O)[C@H]2O)C=CC1
- H(+) (MNXM1; mnx:PROTON), H, charge 1, SMILES [H+]
- 3-Carbamoyl-2-phenylpropionaldehyde (MNXM3835; chebi:80586), C10H11NO3, charge 0, SMILES NC(=O)OCC(C=O)C1=CC=CC=C1
- 2-Phenyl-1,3-propanediol monocarbamate (MNXM6074; chebi:80585), C10H13NO3, charge 0, SMILES NC(=O)OCC(CO)C1=CC=CC=C1
- NAD(+) (MNXM8; chebi:57540), C21H26N7O14P2, charge -1, SMILES NC(=O)C1=CC=C[N+]([C@@H]2O[C@H](COP(=O)([O-])OP(=O)([O-])OC[C@H]3O[C@@H](N4C=NC5=C4N=CN=C5N)[C@H](O)[C@@H]3O)[C@@H](O)[C@H]2O)=C1
EC numbers: 1.1.1.1 (alcohol dehydrogenase)

The same reaction in each source database:
- KEGG R08306 (2-phenyl-1,3-propanediol monocarbamate:NAD+ oxidoreductase): 2-Phenyl-1,3-propanediol monocarbamate + NAD+ <=> 3-Carbamoyl-2-phenylpropionaldehyde + NADH + H+
- ModelSEED rxn11834 (2-phenyl-1,3-propanediol monocarbamate:NAD+ oxidoreductase; R08306): NAD + 2-Phenyl-1,3-propanediol monocarbamate = NADH + H+ + 3-Carbamoyl-2-phenylpropionaldehyde
